TPK1 (SGD:S000003700)
Organism: Saccharomyces cerevisiae S288C
Type: Gene Ontology causal activity model

Annotated activities:
- TPK1 has cAMP-dependent protein kinase activity [genetic interaction: PMID 3036373]
- TPK1 acts in obsolete protein kinase A signaling [genetic interaction: PMID 20133652]
- TPK1 acts in regulation of macroautophagy [mutant phenotype: PMID 15016820]
- TPK1 acts in negative regulation of cytoplasmic mRNA processing body assembly [genetic interaction: PMID 21925385]
- TPK1 acts in Ras protein signal transduction [mutant phenotype: PMID 2823100]
- TPK1 has protein kinase activity [high throughput direct assay: PMID 16319894]
Other statements:
- TPK1 (located in chromatin) [direct assay: PMID 26403272]
- TPK1 (located in cytoplasm) [direct assay: PMID 10625697]
- TPK1 (located in nucleus) [direct assay: PMID 10625697]
- TPK1 (part of cAMP-dependent protein kinase complex) [direct assay: PMID 12024012]